iUMN146_1321: Translation
Organism: Escherichia coli UM146
1 reaction and 1 gene.

reaction | equation | compartment | EC | gene rule | PMID
PSUDS: Pseudouridylate synthase | 2 H+ + Alpha-D-Ribose 5-phosphate + Uracil => H2O + Pseudouridine 5 phosphate C9H11N2O9P | cytosol | - | rluD | -